MNXR130954: 6-phosphofructokinase

Reaction: D-glucose 6-phosphate + ATP = glucose-1,6-bisphosphate + H(+) + ADP
Mass and charge balanced.
Compounds:
- D-glucose 6-phosphate (MNXM1364111; chebi:61548), C6H11O9P, charge -2, SMILES O=P([O-])([O-])OC[C@H]1OC(O)[C@H](O)[C@@H](O)[C@@H]1O
- ATP (MNXM3; chebi:30616), C10H12N5O13P3, charge -4, SMILES NC1=NC=NC2=C1N=CN2[C@@H]1O[C@H](COP(=O)([O-])OP(=O)([O-])OP(=O)([O-])[O-])[C@@H](O)[C@H]1O
- glucose-1,6-bisphosphate (MNXM162819; metacycM:GLUCOSE-16-DIPHOSPHATE), C6H10O12P2, charge -4, SMILES O=P([O-])([O-])OC[C@H]1OC(OP(=O)([O-])[O-])[C@H](O)[C@@H](O)[C@@H]1O
- H(+) (MNXM1; mnx:PROTON), H, charge 1, SMILES [H+]
- ADP (MNXM40333; chebi:456216), C10H12N5O10P2, charge -3, SMILES NC1=NC=NC2=C1N=CN2[C@@H]1O[C@H](COP(=O)([O-])OP(=O)([O-])[O-])[C@@H](O)[C@H]1O
EC numbers: 2.7.1.11 (6-phosphofructokinase)

The same reaction in each source database:
- SABIO-RK 11961: ATP + Glucose 6-phosphate = ADP + Glucose 1,6-bisphosphate
